LPCAT1: innate immunity interactions
Curated in InnateDB. Organism: Homo sapiens.

ADRB2 interacts with LPCAT1 (physical association). affinity chromatography technology, epithelial cell, embryonic kidney cell line, PMID 23798571